RHEA:85695: chloroacetamide = chloroacetonitrile + H2O

Left side:
- chloroacetamide [2-chloroacetamide]: CHEBI:234507; formula C2H4ClNO, charge 0; SMILES NC(=O)CCl
Right side:
- chloroacetonitrile: CHEBI:82416; formula C2H2ClN, charge 0; SMILES N#CCCl
- H2O [water]: CHEBI:15377; formula H2O, charge 0; SMILES O
Reaction SMILES (left to right): NC(=O)CCl>>N#CCCl.[H]O[H]
Status: approved, chemically balanced.
Gene Ontology function: GO:0018822 nitrile hydratase activity
Comment: Published in: Asano Y., Fujishiro K., Tani Y., Yamada H. (1992) Aliphatic Nitrile Hydratase from Arthrobacter sp. J-1 Purification and Characterization. Agric. Biol. Chem. 46: 1165-1174. DOI:10.1271/bbb1961.46.1165
Specific form of: an aliphatic primary amide = an aliphatic nitrile + H2O (RHEA:12673)

Literature: PMID:2013281
